VTN (vitronectin)
Signalling relations curated in SPIKE. Organism: Homo sapiens.

- Interacts with: PVR (IP) [PMID 16189514]; IGF2 (IP) [PMID 16189514]; PLAUR (IP) [PMID 16189514]; FGG (IP) [PMID 16189514]; SERPINE1 (IP) [PMID 12808446, 16713569]; AMPH (IP) [PMID 16189514]; TGFB1 (IP) [PMID 16189514]; COPS5 (Y2H) [PMID 18624398]; KIR3DL1 (Y2H) [PMID 18624398]